Protein: OSBP (oxysterol binding protein)
Species: Homo sapiens
Database: PhosphoSitePlus regulatory sites
Protein type: Lipid-binding
UniProt: P22059

Modified sites with a known effect (1):
- S240 phosphorylation: TALQRSLsELESLKL | function: activity, inhibited | PMID 21285358
